Itgal+Itgb2
Organism: Mus musculus

Receptors in cell-cell communication lists:
- Cd226 (CD226 antigen): listed by Baccin 2020; membrane ligand; curators' verdict: correct
- Icam1 (Intercellular adhesion molecule 1): listed by Baccin 2020; membrane ligand; curators' verdict: correct; PMID 16988024
- Icam1|Icam2|Icam4: listed by Baccin 2020; membrane ligand; curators' verdict: correct; PMID 25720421
- Icam2 (Intercellular adhesion molecule 2): listed by Baccin 2020; membrane ligand; curators' verdict: correct; PMID 25720421